Organism: Homo sapiens
Source: DisGeNet, disease

Members (117):
ABCB1, ADARB1, ADH1B, ANK3, APOBEC3A, APOBEC3C, ARHGAP26, AVP, BCL9, BDNF, C9orf72, CACNA1C, CALR, CARTPT, CCKAR, CD34, CDH17, CNP, CPLX1, CPLX2, CRHR1, CSF2RB, CSNK1E, CYP27B1, CYP2B6, DBI, DDC, DGCR8, DLX1, DRD5, FAAH, FEZ1, FGFR2, FKBP5, FTL, FZD3, GADD45B, GCH1, GLUL, GNA12, GNB1L, GPR52, GRIK3, GRIK4, GRIN1, GSTA1, GSTP1, HDAC2, HLA-B, HLA-E
HPGDS, HTR1B, HTR2A, HTR5A, KCNH2, KCNH6, LEP, LMOD2, MAOA, ME2, MED12, MEF2A, NDE1, NDEL1, NPAS1, NPAS3, NPY1R, NQO2, NR3C1, NTRK1, OLIG2, OPRD1, OPRM1, PAH, PAK5, PAWR, PBRM1, PCDH11Y, PCNT, PDE10A, PICK1, PLA2G6, PPP3CC, PRKCA, PTPRC, PVALB, RAPGEF5, RBM12, S100B, SAT1, SELENBP1, SEPTIN2, SERPINA3, SHANK1, SHOX2, SLC12A2, SLC39A3, SLC6A9, SNAP25, SOBP
SP1, SP3, SP8, ST3GAL1, ST6GALNAC1, TBX1, TCF4, TDO2, TENM4, TET1, TGFB1, TOMM40, TPH2, TRPM2, TYR, WWC1, ZSCAN31

Category: Psychotic Disorders